Hemoglobin subunit epsilon-2 (gene HBE2, UniProt P06642, BMDBP01506)

Organism: Bos taurus
Type: enzyme
General function: Involved in heme binding
Specific function: Hemoglobin epsilon chain is a beta-type chain found in early embryos.

Associated metabolites
Iron; Oxygen; Heme